Organism: Mus musculus

Receptors in cell-cell communication lists:
1. Tgfbr1 (TGF-beta receptor type-1): listed by Baccin 2020, Cain 2020, LIANA mouse consensus, OmniPath ligrecextra, Skelly 2018; other ligand; curators' verdict: not expressed; PMID 15761153
2. Gabbr2 (Gamma-aminobutyric acid type B receptor subunit 2): listed by Cain 2020, LIANA mouse consensus, OmniPath ligrecextra, Skelly 2018; PMID 32196115
3. Kcnj6 (G protein-activated inward rectifier potassium channel 2): listed by CellTalkDB; PMID 27074662

Ligand: Gnb3
Protein name: Guanine nucleotide-binding protein G(I)/G(S)/G(T) subunit beta-3